Inner membrane ABC transporter permease protein yejB (yejB, Z3437, UniProt P0AFU1)

Organism: Escherichia coli K-12 MG1655
Location: Cell inner membrane; Multi-pass membrane protein
General function: Involved in transporter activity
Specific function: Probably part of a binding-protein-dependent transport system. Probably responsible for the translocation of the substrate across the membrane

Gene Ontology
Component: cell part; membrane
Function: transporter activity
Process: establishment of localization; transport

References
PMID 11258796, PMID 11206551